Disease: Mullegama-Klein-Martinez syndrome
KEGG disease H02582
Category: Congenital malformation

Mullegama-Klein-Martinez syndrome (MKMS) is an X-linked neurodevelopmental disorder characterized by developmental delay, microcephaly, and congenital anomalies. It has been reported that mutations in STAG2 cause this disease. STAG2 encodes a cohesin subunit.

Genes
* STAG2 (STAG2 cohesin complex component)

Pathways
* Cell cycle (hsa04110)

Networks
* Chromosome cohesion and segregation (nt06512)

Classification
* Human diseases in ICD-11 classification > 20 Developmental anomalies > LD90  Conditions with disorders of intellectual development as a relevant clinical feature
* Pathway-based classification of diseases > Cellular process > nt06512  Chromosome cohesion and segregation

Cross-references
* ICD-11: LD90.Y
* OMIM: 301022

References
* Mullegama SV et al. De novo loss-of-function variants in STAG2 are associated with developmental delay, microcephaly, and congenital anomalies. Am J Med Genet A 173:1319-1327 (2017) doi:10.1002/ajmg.a.38207
* Soardi FC et al. Familial STAG2 germline mutation defines a new human cohesinopathy. NPJ Genom Med 2:7 (2017) doi:10.1038/s41525-017-0009-4
